Organism: Homo sapiens
Source: CollecTRI2
Regulator class: DNA-binding transcription factor
Content: signed links from curated resources and from text mining of abstracts (ExTRI2); counts in brackets are statements of an increase or a decrease

Activated targets (13):
- UBA2 (ubiquitin like modifier activating enzyme 2): ExTRI2; PMID 35661832
- SCT (secretin): ExTRI2 (2 up, 0 down); PMID 12482979
- CALCA (calcitonin related polypeptide alpha): ExTRI2, NTNU Curated; PMID 9427563, 8816445
- CYBB (cytochrome b-245 beta chain): ExTRI2; PMID 8805641
- INS (insulin): ExTRI2 (2 up, 0 down); PMID 36633628
- TP53 (tumor protein p53): ExTRI2, NTNU Curated (4 up, 0 down); PMID 19558368
- SNAI1 (snail family transcriptional repressor 1): ExTRI2 (2 up, 0 down); PMID 31915377
- MRTFB (myocardin related transcription factor B): ExTRI2; PMID 29266774
- CCK (cholecystokinin): ExTRI2, NTNU Curated (2 up, 0 down); PMID 24348900
- USP13 (ubiquitin specific peptidase 13): ExTRI2; PMID 38043062
- AKT1 (AKT serine/threonine kinase 1): ExTRI2 (2 up, 1 down); PMID 34419497, 28105140
- U2AF2 (U2 small nuclear RNA auxiliary factor 2): ExTRI2; PMID 36635261
- FSHR (follicle stimulating hormone receptor): ExTRI2, NTNU Curated (2 up, 0 down); PMID 12135607

Repressed targets (20):
- AGT (angiotensinogen): ExTRI2 (0 up, 2 down); PMID 15067362, 25027322
- ITGA7 (integrin subunit alpha 7): ExTRI2; PMID 29943828
- ANGPTL4 (angiopoietin like 4): ExTRI2 (0 up, 2 down); PMID 30814490
- HLA-G (major histocompatibility complex, class I, G): ExTRI2, NTNU Curated (0 up, 4 down); PMID 19890057
- ITGAM (integrin subunit alpha M): ExTRI2; PMID 30982491
- HBZ (hemoglobin subunit zeta): ExTRI2, GEREDB, NTNU Curated (0 up, 6 down); PMID 20133935
- CDKN2A (cyclin dependent kinase inhibitor 2A): ExTRI2 (0 up, 3 down); PMID 34666611
- CD320 (CD320 molecule): ExTRI2, NTNU Curated; PMID 20627121
- ADAMTS5 (ADAM metallopeptidase with thrombospondin type 1 motif 5): ExTRI2 (0 up, 2 down); PMID 28341660
- SLC39A3 (solute carrier family 39 member 3): ExTRI2, TRRUST (2 up, 2 down); PMID 21613827, 22427155, 25050557, 24195024
- CEBPB (CCAAT enhancer binding protein beta): ExTRI2; PMID 30982491
- RHOA (ras homolog family member A): ExTRI2; PMID 27835861
- ARHGEF2 (Rho/Rac guanine nucleotide exchange factor 2): ExTRI2 (0 up, 3 down); PMID 27835861
- KLK3 (kallikrein related peptidase 3): ExTRI2, HTRI, TRRUST, SIGNOR, NTNU Curated, DoRothEA_A (0 up, 6 down); PMID 17550981
- ANKRD1 (ankyrin repeat domain 1): ExTRI2 (0 up, 2 down); PMID 30814490
- MIR145 (microRNA 145): ExTRI2 (0 up, 2 down); PMID 30982491
- TEAD1 (TEA domain transcription factor 1): ExTRI2; PMID 34316701
- SI (sucrase-isomaltase): ExTRI2; PMID 36297924
- SLC39A1 (solute carrier family 39 member 1): ExTRI2, NTNU Curated (0 up, 10 down); PMID 19802870, 21360563
- ID2 (inhibitor of DNA binding 2): ExTRI2; PMID 14507633

Targets with no sign in the literature, given a positive sign by the database's default rules (16):
- IFNB1 (interferon beta 1): ExTRI2; PMID 3036808, 1448916
- AR (androgen receptor): ExTRI2; PMID 17550981
- SNHG4 (small nucleolar RNA host gene 4): ExTRI2; PMID 37596700
- HBA2 (hemoglobin subunit alpha 2): ExTRI2; PMID 3024847
- KRAS (KRas proto-oncogene, GTPase): ExTRI2; PMID 30355676
- ATF6B (activating transcription factor 6 beta): ExTRI2; PMID 8870652
- ADRA1B (adrenoceptor alpha 1B): ExTRI2; PMID 10685426
- HMGB1 (high mobility group box 1): ExTRI2; PMID 31061925, 12765338
- KIN (Kin17 DNA and RNA binding protein): ExTRI2; PMID 11604067
- IL1A (interleukin 1 alpha): ExTRI2; PMID 12528119
- PRKCG (protein kinase C gamma): ExTRI2; PMID 7730337
- MYC (MYC proto-oncogene, bHLH transcription factor): ExTRI2; PMID 22926519, 9185164, 11768311
- PTPRG (protein tyrosine phosphatase receptor type G): ExTRI2; PMID 24496747
- HLA-C (major histocompatibility complex, class I, C): ExTRI2; PMID 8870652
- EGFR (epidermal growth factor receptor): ExTRI2; PMID 8117624
- SDC4 (syndecan 4): ExTRI2; PMID 36094435

Regulator: RREB1 (ras responsive element binding protein 1)
